Possible Homo sapiens genes, matched automatically to the figure's text: IFNG, IDO1, AHR

Caption: Diagram displaying regulation of IDO1-associated dormancy by IFN family members. IFN-γ induces apoptosis in non-tumour repopulating cells (non-TRCs) via the JAK/STAT pathway. In TRCs, IFNs favour the IDO1/Kyn/AhR pathway and promote p27 expression, leading to cell cycle arrest and tumour dormancy.
Paper: Targeting Indoleamine 2,3-Dioxygenase 1: Fighting Cancers via Dormancy Regulation. Chao Yang, et al. Front Immunol. 2021;12:725204. PMC8446437, F2
Pathway figure: Targeting Indoleamine 2,3-Dioxygenase 1: Fighting Cancers via Dormancy Regulation
